# chrysanthemol dehydrogenase
KEGG ortholog K29097
Symbol: ADH2
EC: 1.1.1.-

Reactions catalysed:
  Chrysanthemol + NAD+ <=> Chrysanthemal + NADH + H+ (R13654)

Pathways:
  alpha-Linolenic acid metabolism (map00592)
  Biosynthesis of secondary metabolites (map01110)
